BMY 7378
organism not stated, Comparative Toxicogenomics Database, MeSH C053428

Interactions in context:
- BMY 7378 binds to and results in decreased activity of ADRA1D protein (PMID 16822496)
